Phosphatidylethanolamine biosynthesis in Xanthomonas oryzae pv. oryzae (strain MAFF 311018)

Class: Phospholipid metabolism

Sub-pathway: phosphatidylethanolamine from CDP-diacylglycerol
Step 2 of 2: Phosphatidylserine decarboxylase proenzyme, gene psd (XOO3092), UniProt Q2P0T0, EC 4.1.1.65
  a 1,2-diacyl-sn-glycero-3-phospho-L-serine + H(+) = a 1,2-diacyl-sn-glycero-3-phosphoethanolamine + CO2 [RHEA:20828]
  Cofactors: pyruvate
  Location: Cell membrane; Peripheral membrane protein
  Evidence for the pathway: by sequence model
